# Molybdopterin synthase catalytic subunit (gene MOCS2, UniProt O96007, HMDBP02016, locus 5q11); also called MOCO1-B, MOCS2B, MPT synthase large subunit, Molybdenum cofactor synthesis protein 2 large subunit, Molybdenum cofactor synthesis protein 2B, Molybdopterin-synthase large subunit

Organism: Homo sapiens
Type: enzyme
EC: 2.8.1.12
Location: Cytoplasm; cytosol
General function: Involved in Mo-molybdopterin cofactor biosynthetic process
Specific function: Catalytic subunit of the molybdopterin synthase complex, a complex that catalyzes the conversion of precursor Z into molybdopterin. Acts by mediating the incorporation of 2 sulfur atoms from thiocarboxylated MOCS2A into precursor Z to generate a dithiolene group.
Domains: MoaE (PF02391)

## Reactions
Cyclic pyranopterin monophosphate + [molybdopterin-synthase sulfur-carrier protein]-Gly-NH-CH(2)-C(O)SH+Water = Molybdopterin + [molybdopterin-synthase sulfur-carrier protein] (experimental data)
reaction R09395 (experimental data)

## Associated metabolites
Cyclic pyranopterin monophosphate; Water

## Pathways
Folate biosynthesis (map00790); molybdopterin biosynthesis; Sulfur relay system (map04122)

## Gene Ontology
Biological process: water-soluble vitamin metabolic process
Cellular component: molybdopterin synthase complex; nucleus; cytosol
Molecular function: transferase activity; Mo-molybdopterin synthase activity
Process: cofactor metabolic process; cellular metabolic process; mo-molybdopterin cofactor biosynthetic process; metabolic process; coenzyme metabolic process; coenzyme biosynthetic process

## References
PMID 14702039, PMID 15489334, PMID 18669648, PMID 19690332, PMID 18691976, PMID 16964243, PMID 10053003, PMID 9889283, PMID 12732628, PMID 15073332, PMID 10053004, PMID 16021469, PMID 16737835